EC 3.1.3.2: acid phosphatase (BRENDA) (part 15 of 16)

Protein in Leishmania mexicana: studied in [Menz 1991]
Substrates and products in Leishmania mexicana: p-nitrophenyl phosphate + H2O -> p-nitrophenol + phosphate [Menz 1991]
Inhibitors (-) in Leishmania mexicana: Tartrate (0.026 mM, 50% inhibition) [Menz 1991]
KM in Leishmania mexicana: 0.53 mM for p-nitrophenyl phosphate [Menz 1991]
Localisation in Leishmania mexicana: membrane (one enzyme is largely membrane-bound, a second enzyme is mainly found in the soluble fraction) [Menz 1991]
Source tissue in Leishmania mexicana: promastigote [Menz 1991]
Post-translational modification in Leishmania mexicana: glycoprotein (N-linked glycan chains) [Menz 1991]
Subunits in Leishmania mexicana: x * 70000 + x * 72000, SDS-PAGE [Menz 1991]
Molecular weight in Leishmania mexicana: 70000 Da (x * 70000 + x * 72000, SDS-PAGE) [Menz 1991]; 72000 Da (x * 70000 + x * 72000, SDS-PAGE) [Menz 1991]
pH optimum in Leishmania mexicana: 4 [Menz 1991]
Purification in Leishmania mexicana: membrane-bound enzyme [Menz 1991]

Protein in Mycoplasmopsis fermentans: studied in [Noda 1994]
Substrates and products in Mycoplasmopsis fermentans: ATP + H2O -> ADP + phosphate (no activity) [Noda 1994]; glucose 1-phosphate + H2O -> glucose + phosphate (no activity) [Noda 1994]; O-phospho-L-Tyr + H2O -> Tyr + phosphate [Noda 1994]; O-phosphoserine + H2O -> Ser + phosphate (no activity) [Noda 1994]; p-nitrophenyl phosphate + H2O -> p-nitrophenol + phosphate [Noda 1994]; phosphocholine + H2O -> choline + phosphate (no activity) [Noda 1994]
Metals and ions in Mycoplasmopsis fermentans: Co2+ (enhances activity) [Noda 1994]; Cu2+ (enhances activity) [Noda 1994]; Mg2+ (enhances activity) [Noda 1994]
Inhibitors (-) in Mycoplasmopsis fermentans: EDTA (no inhibition) [Noda 1994]
Localisation in Mycoplasmopsis fermentans: membrane [Noda 1994]

Protein in Ricinus communis: studied in [Granjeiro 2004]
Substrates and products in Ricinus communis: 4-nitrophenyl phosphate + H2O -> 4-nitrophenol + phosphate [Granjeiro 2004]
Specific activity in Ricinus communis: 230 µmol/min/mg (purified enzyme) [Granjeiro 2004]
Source tissue in Ricinus communis: seed [Granjeiro 2004]
pH optimum in Ricinus communis: 5 (assay at) [Granjeiro 2004]
Temperature optimum in Ricinus communis: 45 °C (substrate 4-nitrophenyl phosphate) [Granjeiro 2004]
Thermal stability in Ricinus communis: thermal inactivation of the enzyme is influenced by pH, at pH 3.0 the inactivation is more rapid than at pH 7.0, overview [Granjeiro 2004]; 50 °C (30 min, 80% remaining activity) [Granjeiro 2004]; 55 °C (30 min, 50% remaining activity) [Granjeiro 2004]; 60 °C (30 min, inactivation) [Granjeiro 2004]
Purification in Ricinus communis: 2100fold to homogeneity from seeds [Granjeiro 2004]
Names used in Ricinus communis: AP [Granjeiro 2004]

Protein in Gossypium hirsutum: studied in [Bhargava 1987]
Substrates and products in Gossypium hirsutum: p-nitrophenyl phosphate + H2O -> p-nitrophenol + phosphate [Bhargava 1987]
KM in Gossypium hirsutum: 0.5 mM for p-nitrophenyl phosphate [Bhargava 1987]
Specific activity in Gossypium hirsutum: 1444 µmol/min/mg [Bhargava 1987]
Source tissue in Gossypium hirsutum: seedling [Bhargava 1987]
Subunits in Gossypium hirsutum: tetramer (4 * 55000, SDS-PAGE) [Bhargava 1987]
Molecular weight in Gossypium hirsutum: 55000 Da (4 * 55000, SDS-PAGE) [Bhargava 1987]; 200000 Da (gel filtration) [Bhargava 1987]
pH optimum in Gossypium hirsutum: 5 (hydrolysis of p-nitrophenyl phosphate) [Bhargava 1987]
Stability in Gossypium hirsutum: freezing denatures the enzyme [Bhargava 1987]
Storage in Gossypium hirsutum: 4°C, stable for 4 weeks [Bhargava 1987]

Protein in Morganella morganii: studied in [Thaller 1994]
Substrates and products in Morganella morganii: 3'-AMP + H2O -> adenosine + phosphate [Thaller 1994]; 3'-UMP + H2O -> uridine + phosphate [Thaller 1994]; 5'-AMP + H2O -> adenosine + phosphate [Thaller 1994]; 5'-UMP + H2O -> uridine + phosphate [Thaller 1994]; glycerol 2-phosphate -> glycerol + phosphate [Thaller 1994]; p-nitrophenyl phosphate + H2O -> p-nitrophenol + phosphate [Thaller 1994]; phenolphthalein diphosphate + H2O -> ? [Thaller 1994]
Inhibitors (-) in Morganella morganii: F- (no inhibition) [Thaller 1994]; phosphate (no inhibition) [Thaller 1994]
pH optimum in Morganella morganii: 6 [Thaller 1994]

Protein in Scrobicularia plana: studied in [Mazorra 2002]
Substrates and products in Scrobicularia plana: 4-nitrophenyl phosphate -> 4-nitrophenol + phosphate [Mazorra 2002]
Inhibitors (-) in Scrobicularia plana: Hg2+ [Mazorra 2002]
KM in Scrobicularia plana: Km-values for 4-nitrophenyl phosphate with homogenates from digestive gland, gill, foot, siphon and matle [Mazorra 2002]
Source tissue in Scrobicularia plana: digestive gland [Mazorra 2002]; foot [Mazorra 2002]; gill [Mazorra 2002]; mantle [Mazorra 2002]; siphon [Mazorra 2002]
pH optimum in Scrobicularia plana: 4-5.5 [Mazorra 2002]
Temperature optimum in Scrobicularia plana: 30-60 °C [Mazorra 2002]

Protein in Meriones unguiculatus: female and male [Custodio 2004]
Localisation in Meriones unguiculatus: cytoplasm [Custodio 2004]; Golgi apparatus [Custodio 2004]; lysosome [Custodio 2004]; subcellular localization study, the enzyme is located supranuclearly, under luminal surface, or cytoplasmic in acinar cells [Custodio 2004]; nucleus [Custodio 2004]; secretory granule [Custodio 2004]
Source tissue in Meriones unguiculatus: epithelium [Custodio 2004]; pancreatic acinar cell (not in the lumen) [Custodio 2004]; prostate gland (age- and sex-dependent enzyme expression level, overview) [Custodio 2004]
Names used in Meriones unguiculatus: AP [Custodio 2004]

Protein in Hypericum perforatum: studied in [Demir 2004]
Substrates and products in Hypericum perforatum: 4-nitrophenyl phosphate + H2O -> 4-nitrophenol + phosphate [Demir 2004]
Metals and ions in Hypericum perforatum: Cu2+ (activates) [Demir 2004]
Inhibitors (-) in Hypericum perforatum: molybdate (IC50 is 0.03 mM) [Demir 2004]
IC50 in Hypericum perforatum: 0.03 mM for molybdate (IC50 is 0.03 mM) [Demir 2004]
KM in Hypericum perforatum: 0.03 mM for 4-nitrophenyl phosphate (pH 5.0, 15°C) [Demir 2004]
Molecular weight in Hypericum perforatum: 18000 Da (gel filtration, peak 1) [Demir 2004]; 57000 Da (gel filtration, peak 2) [Demir 2004]
pH optimum in Hypericum perforatum: 5 [Demir 2004]
Temperature optimum in Hypericum perforatum: 10 °C [Demir 2004]
Purification in Hypericum perforatum: by anion exchange chromatography [Demir 2004]

Protein in Sepia sp.: cuttlebone [Chang 2004]
Substrates and products in Sepia sp.: 4-nitrophenyl phosphate + H2O -> 4-nitrophenol + phosphate [Chang 2004]
KM in Sepia sp.: kinetics [Chang 2004]
Specific activity in Sepia sp.: the enzyme retains 90% of its activity immobilized on composite beads of chitosan and activated clay [Chang 2004]
Source tissue in Sepia sp.: cartilage [Chang 2004]
pH optimum in Sepia sp.: 6.3 [Chang 2004]
pH range in Sepia sp.: 3.5-6.5 [Chang 2004]
Temperature optimum in Sepia sp.: 45-57 °C [Chang 2004]
Temperature range in Sepia sp.: 27-87 °C (activity range, sharp decrease of activity below 47°C and above 67°C) [Chang 2004]
Thermal stability in Sepia sp.: thermal stability/deactivation of the immobilized enzyme, overview [Chang 2004]
Application in Sepia sp.: biotechnology (improved stability and catalytic kinetics of acid phosphatase immobilized on composite beads of chitosan and activated clay as a model system for enzyme immobilization optimization) [Chang 2004]

Protein in Lupinus albus: cv. Amiga [Wasaki 2008]; Q93VM7, Q9XJ24 [Tang 2013]
Substrates and products in Lupinus albus: ELF97 phosphate + H2O -> ? + phosphate [Wasaki 2008]
Expression in Lupinus albus: up-regulated (induced by decreasing external phosphate) [Wasaki 2008]; up-regulated (the expression levels of both intracellular acid phosphates SAP1 and extracellular acid phosphatase SAP2 are significantly higher at transcriptional level in both mature and senescent cluster roots) [Tang 2013]
Localisation in Lupinus albus: intracellular [Tang 2013]
Source tissue in Lupinus albus: root [Wasaki 2008, Tang 2013]
Application in Lupinus albus: agriculture (the activity of intracellular and extracellular acid phosphatases is significantly enhanced under phosphate deficiency in the non-cluster roots and cluster roots at different developmental stages. The activity of extracellular acid phosphatase increases steadily with cluster root development from meristematic, juvenile, mature to senescent stages under phosphate deficiency. In comparison, phosphate deficiency-induced increase in the activity of intracellular acid phosphatase remains relatively constant during cluster root development. Increased activity of intracellular and extracellular acid phosphatases is associated with enhanced expression of SAP1 encoding intracellular acid phosphatase and SAP2 encoding extracellular acid phosphatase. The expression levels of these two genes are significantly higher at transcriptional level in both mature and senescent cluster roots) [Tang 2013]
Names used in Lupinus albus: acid phosphatase (10 isoforms separated by isoelectric focusing (pI 4.7-7.9)) [Wasaki 2008]; SAP1 (intracellular acid phosphatase) [Tang 2013]; SAP2 (extracellular acid phosphatase) [Tang 2013]

Protein in Mycolicibacterium smegmatis: studied in [Jacewicz 2015]
Substrates and products in Mycolicibacterium smegmatis: 4-nitrophenyl phosphate + H2O -> 4-nitrophenol + phosphate [Jacewicz 2015]
Metals and ions in Mycolicibacterium smegmatis: the acid phosphatase activity does not use a divalent cation cofactor [Jacewicz 2015]
kcat in Mycolicibacterium smegmatis: 0.08 s-1 for 4-nitrophenyl phosphate (at pH 5.5, temperature not specified in the publication) [Jacewicz 2015]; 0.33 s-1 for 4-nitrophenyl phosphate (at pH 4.5, temperature not specified in the publication) [Jacewicz 2015]
Variants in Mycolicibacterium smegmatis: D73N (the mutation effaces RNase H activity but has virtually no effect on the acid phosphatase activity of the RnhC protein) [Jacewicz 2015]; H173A (the mutation does not affect RNase H activity but abolishes the acid phosphatase activity of the RnhC protein) [Jacewicz 2015]
pH optimum in Mycolicibacterium smegmatis: 4.5 [Jacewicz 2015]
Cloning in Mycolicibacterium smegmatis: expressed in Escherichia coli BL21(DE3) RIPL cells [Jacewicz 2015]
Purification in Mycolicibacterium smegmatis: His60-Ni Superflow resin column chromatography, Ni-NTA agarose column chromatography, Q-Sepharose column chromatography, and Superdex 200 gel filtration [Jacewicz 2015]
Names used in Mycolicibacterium smegmatis: rnhC (bifunctional enzyme with RNase H (N-terminus) and acid phosphatase (C-terminus) activities) [Jacewicz 2015]

Protein in Felis catus: studied in [Chen 1988, Minazaki 2008]
Substrates and products in Felis catus: 4-nitrophenyl phosphate + H2O -> 4-nitrophenol + phosphate [Minazaki 2008]; p-nitrophenyl phosphate + H2O -> p-nitrophenol + phosphate [Minazaki 2008]
Localisation in Felis catus: cytoplasm [Chen 1988]
Source tissue in Felis catus: lens [Chen 1988]; placenta [Minazaki 2008]; placenta (acid phosphatase activity is intense in the labyrinth, where metabolic exchanges occur) [Minazaki 2008]
pH optimum in Felis catus: 5 (assay at) [Minazaki 2008]
Temperature optimum in Felis catus: 30 °C (assay at) [Minazaki 2008]
Names used in Felis catus: acid phosphatase [Minazaki 2008]

Protein in Eisenia veneta: studied in [Stubberud 2000]
Substrates and products in Eisenia veneta: 4-nitrophenyl phosphate + H2O -> 4-nitrophenol + phosphate [Stubberud 2000]
Inhibitors (-) in Eisenia veneta: Tartrate (isoenzyme II) [Stubberud 2000]
Subunits in Eisenia veneta: trimer (3 * 36000, isoenzyme II, SDS-PAGE) [Stubberud 2000]
Molecular weight in Eisenia veneta: 36000 Da (3 * 36000, isoenzyme II, SDS-PAGE) [Stubberud 2000]; 113000 Da (isoenzyme II, non-denaturing PAGE) [Stubberud 2000]
pH optimum in Eisenia veneta: 6-7.5 [Stubberud 2000]
Thermal stability in Eisenia veneta: 50 °C (40 min, 50% loss of activity, isoenzyme II) [Stubberud 2000]; 60 °C (8 min, 50% loss of activity, isoenzyme II) [Stubberud 2000]
Purification in Eisenia veneta: isoenzyme II [Stubberud 2000]

Protein in Cryptosporidium parvum: studied in [Aguirre-Garcia 2007]
Substrates and products in Cryptosporidium parvum: 6,8-difluoro-4-methylumbelliferyl phosphate + H2O -> 6,8-difluoro-4-methylumbelliferone + phosphate [Aguirre-Garcia 2007]
Inhibitors (-) in Cryptosporidium parvum: Ammonium molybdate (0.2 mM, 5.62% residual activity) [Aguirre-Garcia 2007]; not affected by dephostatin, okadaic acid and calyculin A [Aguirre-Garcia 2007]; sodium orthovanadate (0.2 mM, 9.39% residual activity) [Aguirre-Garcia 2007]; sodium tungstate (0.2 mM, 0.83% residual activity) [Aguirre-Garcia 2007]
Localisation in Cryptosporidium parvum: membrane [Aguirre-Garcia 2007]
Source tissue in Cryptosporidium parvum: oocyst [Aguirre-Garcia 2007]
Molecular weight in Cryptosporidium parvum: 30000 Da (SDS-PAGE) [Aguirre-Garcia 2007]; 31000 Da (SDS-PAGE) [Aguirre-Garcia 2007]

Protein in Parawixia bistriata: studied in [Rodrigues 2006]
Substrates and products in Parawixia bistriata: p-nitrophenyl phosphate + H2O -> p-nitrophenol + phosphate [Rodrigues 2006]
Inhibitors (-) in Parawixia bistriata: BaCl2 (75% activity at 10 mM) [Rodrigues 2006]; CaCl2 (31% activity at 10 mM) [Rodrigues 2006]; EDTA (85% activity at 10 mM) [Rodrigues 2006]; MgCl2 (95% activity at 10 mM) [Rodrigues 2006]; ZnCl2 (20% activity at 10 mM) [Rodrigues 2006]
Source tissue in Parawixia bistriata: venom [Rodrigues 2006]
pH optimum in Parawixia bistriata: 5 [Rodrigues 2006]
Temperature optimum in Parawixia bistriata: 55 °C [Rodrigues 2006]

Protein in Phoenix canariensis: studied in [Dreyer 2008]
Substrates and products in Phoenix canariensis: 4-nitrophenyl phosphate + H2O -> 4-nitrophenol + phosphate [Dreyer 2008]
KM in Phoenix canariensis: 0.6 mM for 4-nitrophenyl phosphate (pH 7.0) [Dreyer 2008]
Localisation in Phoenix canariensis: ACP is localized in inter- and intracellular hyphae, in the fungal cytoplasm as well as at the interface and the fungal cell wall and the periarbuscular membrane limiting it [Dreyer 2008]
Source tissue in Phoenix canariensis: mycorrhiza (the enzyme is ultrastructurally localized in arbusculate coils. This localization is carried out using a cerium-based method, which minimizes non-specific precipitation) [Dreyer 2008]
pH optimum in Phoenix canariensis: 5 [Dreyer 2008]
pH range in Phoenix canariensis: 3.5-8 (pH 3.5: about 70% of maximal activity, pH 8.0: about 50% of maximal activity) [Dreyer 2008]
Application in Phoenix canariensis: molecular biology (the localization of an ACP in the arbuscular mycorrhizal (AM) interface of arbusculate coils suggests that this enzyme may be involved in the phosphorus efflux from themycorrhizal fungus to the host) [Dreyer 2008]
Names used in Phoenix canariensis: acid phosphatase [Dreyer 2008]; ACP [Dreyer 2008]

Protein in Lolium multiflorum: studied in [L Starnes 2008]
Substrates and products in Lolium multiflorum: 4-nitrophenyl phosphate + H2O -> 4-nitrophenol + phosphate [L Starnes 2008]
Specific activity in Lolium multiflorum: APase enzyme activity in the root increases substantially in response to P-sufficient condition. In the presence of various poultry manure fractions, an intermediate level of APase and phytase is measured compared to the P-sufficient condition, while the lowest enzyme activity is observed in the absence of any P source in the media [L Starnes 2008]; results of on non-denaturing polyacrylamide gel electrophoresis (PAGE) indicate that an APase isoform is induced under P-starvation [L Starnes 2008]
Source tissue in Lolium multiflorum: root [L Starnes 2008]
pH optimum in Lolium multiflorum: 5.5 (assay at) [L Starnes 2008]
Temperature optimum in Lolium multiflorum: 26 °C (assay at) [L Starnes 2008]
Names used in Lolium multiflorum: acid phosphatase [L Starnes 2008]; APase (isoform 1) [L Starnes 2008]; APase isoform (isoform 2) [L Starnes 2008]

Protein in Canis lupus familiaris: studied in [Chen 1988]
Localisation in Canis lupus familiaris: cytoplasm [Chen 1988]
Source tissue in Canis lupus familiaris: heart [Chen 1988]; kidney [Chen 1988]; lens [Chen 1988]; liver [Chen 1988]; lung [Chen 1988]; spleen [Chen 1988]; testis [Chen 1988]

Protein in Streptococcus equi: lppC (Q9L2M4) (subsp. equi and subsp. zooepidemicus) [Hamilton 2000]
Substrates and products in Streptococcus equi: 4-nitrophenyl phosphate + H2O -> 4-nitrophenol + phosphate [Hamilton 2000]
Inhibitors (-) in Streptococcus equi: EDTA (two acid phosphatases: one has a pH-optimum at pH 5.0 and is resistant to EDTA, the other has a pH-optimum at pH 6.0-6.5 and is sensitive to EDTA) [Hamilton 2000]; both acid phosphatases are resistant to tartrate and Triton X-100 [Hamilton 2000]
Post-translational modification in Streptococcus equi: lipoprotein (surface accessible lipoprotein) [Hamilton 2000]
Subunits in Streptococcus equi: x * 32000, SDS-PAGE [Hamilton 2000]
Molecular weight in Streptococcus equi: 32000 Da (x * 32000, SDS-PAGE) [Hamilton 2000]
pH optimum in Streptococcus equi: 5 (two acid phosphatases: one has a pH-optimum at pH 5.0 and is resistant to EDTA, the other has a pH-optimum at pH 6.0-6.5 and is sensitive to EDTA) [Hamilton 2000]; 6-6.5 (two acid phosphatases: one has a pH-optimum at pH 5.0 and is resistant to EDTA, the other has a pH-optimum at pH 6.0-6.5 and is sensitive to EDTA) [Hamilton 2000]

Protein in Humicola lutea: studied in [Aleksieva 2003, Spasova 2007]
Substrates and products in Humicola lutea: 4-nitrophenyl phosphate + H2O -> 4-nitrophenol + phosphate [Aleksieva 2003]; p-nitrophenyl phosphate + H2O -> p-nitrophenol + phosphate [Spasova 2007]
Localisation in Humicola lutea: cell wall (outside) [Aleksieva 2003]; cell wall [Spasova 2007]; plasma membrane (exterior surface) [Spasova 2007]
Source tissue in Humicola lutea: culture medium [Aleksieva 2003]; mycelium [Aleksieva 2003, Spasova 2007]; conidium [Spasova 2007]

Protein in Stigeoclonium tenue: studied in [Michetti 2006]
Substrates and products in Stigeoclonium tenue: sodium beta-glycerophosphate + H2O -> glycerol + phosphate [Michetti 2006]
Localisation in Stigeoclonium tenue: cell wall [Michetti 2006]; plasmalemma [Michetti 2006]; vacuole [Michetti 2006]
Source tissue in Stigeoclonium tenue: thallus [Michetti 2006]
pH optimum in Stigeoclonium tenue: 5-6 [Michetti 2006]
Names used in Stigeoclonium tenue: APase [Michetti 2006]; orthophosphoric-monoester phosphohydrolase [Michetti 2006]

Protein in Triticum sp.: studied in [Chang 2007, Gunes 2008]
Substrates and products in Triticum sp.: p-nitrophenyl phosphate + H2O -> p-nitrophenol + phosphate [Chang 2007]
Source tissue in Triticum sp.: germ [Chang 2007]
pH optimum in Triticum sp.: 2.9 (enzyme immobilized on 6-mercapto-chitin or 2-mercapto-chitin) [Chang 2007]; 5.2 (free enzyme) [Chang 2007]
pH range in Triticum sp.: 2.9-5.8 (the activity of immobilized enzyme remains above 83.2% in the pH range of 2.9-5.8) [Chang 2007]
Temperature optimum in Triticum sp.: 57 °C [Chang 2007]
Temperature range in Triticum sp.: 37-67 °C (the activity remains above 75.2% at 37-67°C) [Chang 2007]
Names used in Triticum sp.: acid phosphatase [Gunes 2008]

Protein in Brassica napus: PAP12-1 (B4XB27), PAP12-2 (B4XB29), PAP12-3 (B4XB31), PAP12-4 (B4XB33), PAP12-5 (B4XB37), PAP12-6 (B4XB43), PAP12-7 (B4XB45) [Lu 2008]
Source tissue in Brassica napus: stem [Lu 2008]
Names used in Brassica napus: purple acid phosphatase 12-1 [Lu 2008]; purple acid phosphatase 12-2 [Lu 2008]; purple acid phosphatase 12-3 [Lu 2008]; purple acid phosphatase 12-4 [Lu 2008]; purple acid phosphatase 12-5 [Lu 2008]; purple acid phosphatase 12-6 [Lu 2008]; purple acid phosphatase 12-7 [Lu 2008]

Protein in Pinctada imbricata: pearl oyster [Wang 2015]
Function in Pinctada imbricata: physiological function (the enzyme is involved in the immune defense of pearl oyster) [Wang 2015]
Expression in Pinctada imbricata: up-regulated (after lipopolysaccharide stimulation, the expression of enzyme mRNA in hemocytes is dramatically upregulated at 2 h and achieves the highest level at 36 h. Enzyme mRNA expression is significantly increased and achieves the highest level at 2 days after the surgical implantation during pearl production) [Wang 2015]
Source tissue in Pinctada imbricata: hemocyte [Wang 2015]
Subunits in Pinctada imbricata: x * 60100, calculated from amino acid sequence [Wang 2015]
pI in Pinctada imbricata: 5.8 (calculated from amino acid sequence) [Wang 2015]
Names used in Pinctada imbricata: PAP [Wang 2015]; purple acid phosphatase [Wang 2015]; type 5 acid phosphatase [Wang 2015]

Protein in Pinus sylvestris: studied in [Jonsson 1981]
Substrates and products in Pinus sylvestris: p-nitrophenyl phosphate + H2O -> p-nitrophenol + phosphate [Jonsson 1981]
KM in Pinus sylvestris: 1.6 mM for p-nitrophenyl phosphate [Jonsson 1981]
Source tissue in Pinus sylvestris: needle [Jonsson 1981]
Subunits in Pinus sylvestris: monomer (1 * 68000, SDS-PAGE) [Jonsson 1981]; 2 interconvertible enzyme forms, the acid enzyme form is probably a complex between and basic form and an oligoribonucleotide factor [Jonsson 1981]
Molecular weight in Pinus sylvestris: 68000 Da (gel filtration) [Jonsson 1981]
Purification in Pinus sylvestris: 2 interconvertible enzyme forms, the acid enzyme form is probably a complex between and basic form and an oligoribonucleotide factor [Jonsson 1981]

Protein in Shigella flexneri: bifunctional class A1 enzyme [van Herk 2005]
Reaction and mechanism in Shigella flexneri: a phosphate monoester + H2O = an alcohol + phosphate (regioselective and stereospecific phosphorylation of diverse substrates by the acid phosphatase from Shigella flexneri and Salmonella enterica) [van Herk 2005]
Substrates and products in Shigella flexneri: substrate specificity, the enzyme dephosphorylates and also phosphorylates various cyclic and non-cyclic substrates, linear alcohols, and cyclic or aromatic alcohols, in a regioselective and stereospecific manner, the enzyme prefers primary alcohol functions above the a secondary, overview [van Herk 2005]
pH optimum in Shigella flexneri: 4-5.3 (assay at) [van Herk 2005]
Temperature optimum in Shigella flexneri: 30 °C (assay at) [van Herk 2005]
Application in Shigella flexneri: synthesis (the enzyme is useful in preparative dephosphorylation of compounds, in preparative phosphorylation of glucose and related compounds, and in the phosphorylation of structurally different alcoholic substrates with diphosphate as cheap phosphate donor) [van Herk 2005]
Names used in Shigella flexneri: non-specific acid phosphatase [van Herk 2005]; PhoN-Sf [van Herk 2005]

Protein in uncultured bacterium: E9KPK6 [Kellner 2011]
Substrates and products in uncultured bacterium: enzyme activity is measured with 4-nitrophenyl phosphate as substrate [Kellner 2011]
Localisation in uncultured bacterium: extracellular [Kellner 2011]
pH optimum in uncultured bacterium: 4 [Kellner 2011]
pH range in uncultured bacterium: 4-8 (assay range) [Kellner 2011]
Temperature optimum in uncultured bacterium: 40 °C [Kellner 2011]
Temperature range in uncultured bacterium: 10-60 °C (assay range) [Kellner 2011]
Cloning in uncultured bacterium: DNA and amino acid sequence determination and analysis, phylogenetic analysis, subcloning in Escherichia coli, functional complementation of a pho5? mutation, affecting a repressible acid phosphatase, and a his3? mutation in Saccharomyces cerevisiae, expression in Saccharomyces cerevisiae strain ML20Cstrain DSY-5 [Kellner 2011]

Protein in Trichoderma harzianum ALL42: studied in [Leitao 2010, Souza 2016]
Substrates and products in Trichoderma harzianum ALL42: p-nitrophenyl phosphate + H2O -> p-nitrophenol + phosphate (further substrates: AMP, ADP, ATP, phenyl phosphate, fructose 6-phosphate and glucose 1-phosphate) [Leitao 2010]; 4-nitrophenyl phosphate + H2O -> 4-nitrophenol + phosphate (100% activity) [Souza 2016]; AMP + H2O -> adenosine + phosphate (30% activity compared to 4-nitrophenyl phosphate) [Souza 2016]; ATP + H2O -> ADP + phosphate (25.3% activity compared to 4-nitrophenyl phosphate) [Souza 2016]; D-fructose 6-phosphate + H2O -> D-fructose + phosphate (33% activity compared to 4-nitrophenyl phosphate) [Souza 2016]; phenyl phosphate + H2O -> phenol + phosphate (52.3% activity compared to 4-nitrophenyl phosphate) [Souza 2016]

Protein in Parauronema virginianum: studied in [Salinas 2011]
Activators (+) in Parauronema virginianum: groper (Polyprion oxygeneios) peripheral blood leucocytes and, to a lesser extent, red blood cells, increase AcP activity [Salinas 2011]
Inhibitors (-) in Parauronema virginianum: scuticociliate AcP is inhibited by specific inhibitors of tyrosine protein phosphatases [Salinas 2011]
Subunits in Parauronema virginianum: native gel electrophoresis of ciliate lysates reveals the presence of one low molecular weight band only in Parauronema virginianum (tartrate-resistant) [Salinas 2011]
pH optimum in Parauronema virginianum: 5.2 [Salinas 2011]
Names used in Parauronema virginianum: acid phosphatase [Salinas 2011]; ACP [Salinas 2011]

References:
[Chen 1988] Chen, C.H.; Chen., S.C. Evidence of acid phosphatase in the cytoplasm as a distinct entity (1988), Arch. Biochem. Biophys., 262, 427-438.
[Bhargava 1987] Bhargava, R.; Sachar, R.C. Induction of acid phosphatase in cotton seedlings: enzyme purification, subunit structure and kinetic properties (1987), Phytochemistry, 26, 1293-1297.
[Jonsson 1981] Jonsson, I. Acid phosphatase from needles of Pinus silvestris L. Purification of two interconvertible enzyme forms and characterization of a low-molecular weight factor associated with the enzyme (1981), Biochim. Biophys. Acta, 660, 204-213.
[Thaller 1994] Thaller, M.C.; Berlutti, F.; Schippa, S.; Lombardi, G.; Rossolini, G.M. Characterization and sequence of PhoC, the principal phosphate-irrepressible acid phosphatase of Morganella morganii (1994), Microbiology, 140, 1341-1350.
[Menz 1991] Menz, B.; Winter, G.; Ilg, T.; Lottspeich, F.; Overath, P. Purification and characterization of a membrane-bound acid phosphatase of Leishmania mexicana (1991), Mol. Biochem. Parasitol., 47, 101-108.
[Noda 1994] Noda, M.; Shibata, K.; Sawa, Y.; Shimokoube, H.; Watanabe, T. Purification and characterization of an acid phosphatase from Mycoplasma fermentans (1994), Microbiol. Immunol., 38, 103-107.
[Stubberud 2000] Stubberud, H.E.; Honsi, T.G.; Stenersen, J. Purification and partial characterisation of tentatively classified acid phosphatase from the earthworm Eisenia veneta (2000), Comp. Biochem. Physiol. B, 126, 487-494.
[Mazorra 2002] Mazorra, M.T.; Rubio, J.A.; Blasco, J. Acid and alkaline phosphatase activities in the clam Scrobicularia plana: kinetic characteristics and effects of heavy metals (2002), Comp. Biochem. Physiol. B, 131, 241-249.
[Hamilton 2000] Hamilton, A.; Harrington, D.; Sutcliffe, I.C. Characterization of acid phosphatase activities in the equine pathogen Streptococcus equi (2000), Syst. Appl. Microbiol., 23, 325-329.
[Aleksieva 2003] Aleksieva, P.; Spasova, D.; Radoevska, S. Acid phosphatase distribution and localization in the fungus Humicola lutea (2003), Z. Naturforsch. C, 58, 239-243.
[van Herk 2005] van Herk, T.; Hartog, A.F.; van der Burg, A.M.; Wever, R. Regioselective phosphorylation of carbohydrates and various alcohols by bacterial acid phosphatases; probing the substrate specificity of the enzyme from Shigella flexneri (2005), Adv. Synth. Catal., 347, 1155-1162.
[Custodio 2004] Custodio, A.M.G.; Goes, R.M.; Taboga, S.R. Acid phosphatase activity in gerbil prostate: comparative study in male and female during postnatal development (2004), Cell Biol. Int., 28, 335-344.
[Demir 2004] Demir, Y.; Alayli, A.; Yildirim, S.; Demir, N. Purification and characterization of acid phosphatase from hypericium (Hypericum perforatum L.) (2004), Int. J. Agric. Biol., 6, 1089-1092.
[Granjeiro 2004] Granjeiro, P.A.; Cavagis, A.D.M.; Leite, L.d.C.; Ferreira, C.V.; Granjeiro, J.M.; Aoyama, H. The thermal stability of a castor bean seed acid phosphatase (2004), Mol. Cell. Biochem., 266, 11-15.
[Chang 2004] Chang, M.Y.; Juang, R.S. Stability and catalytic kinetics of acid phosphatase immobilized on composite beads of chitosan and activated clay (2004), Process Biochem., 39, 1087-1091.
[Michetti 2006] Michetti, K.M.; Leonardi, P.I.; Caceres, E.J. Cytochemical localization of acid phosphatase in Stigeoclonium tenue (Chaetophorales, Chlorophyceae) (2006), Biocell, 30, 491-496.
[Chang 2007] Chang, M.Y.; Juang, R.S. Stability and reactivity of acid phosphatase immobilized on composite beads of chitosan and ZrO2 powders (2007), Int. J. Biol. Macromol., 40, 224-231.
[Aguirre-Garcia 2007] Aguirre-Garcia, M.M.; Okhuysen, P.C. Cryptosporidium parvum: identification and characterization of an acid phosphatase (2007), Parasitol. Res., 101, 85-89.
[Rodrigues 2006] Rodrigues, M.C.; Guimaraes, L.H.; Liberato, J.L.; de Lourdes Teixeira de Moraes Polizeli, M.; dos Santos, W.F. Acid and alkaline phosphatase activities of a fraction isolated from Parawixia bistriata spider venom (2006), Toxicon, 47, 854-858.
[Spasova 2007] Spasova, D.; Aleksieva, P.; Nacheva, L.; Radoevska, S. Ultracytochemical localization of acid phosphatase in Humicola lutea conidia and mycelia (2007), Z. Naturforsch. C, 62, 65-69.
[Gunes 2008] Gunes, A.; Inal, A. Significance of intracellular and secreted acid phosphatase enzyme activities, and zinc and calcium interactions, on phosphorus efficiency in wheat, sunflower, chickpea, and lentil cultivars (2008), Aust. J. Agric. Res., 59, 339-347.
[Dreyer 2008] Dreyer, B.; Perez-Gilabert, M.; Olmos, E.; Honrubia, M.; Morte, A. Ultrastructural localization of acid phosphatase in arbusculate coils of mycorrhizal Phoenix canariensis roots (2008), Physiol. Plant., 132, 503-513.
[L Starnes 2008] L Starnes, D.; Padmanabhan, P.; Sahi, S.V. Effect of P sources on growth, P accumulation and activities of phytase and acid phosphatases in two cultivars of annual ryegrass (Lolium multiflorum L.) (2008), Plant Physiol. Biochem., 46, 580-589.
[Minazaki 2008] Minazaki, C.K.; Gagioti, S.; Zago, D.; Terra, W.; Araujo, V.C.; Oliveira, R.A.; Bevilacqua, E. Acid phosphatase and cathepsin D are active expressed enzymes in the placenta of the cat (2008), Res. Vet. Sci., 84, 326-334.
[Leitao 2010] Leitao, V.O.; de Melo Lima, R.C.; Vainstein, M.H.; Ulhoa, C.J. Purification and characterization of an acid phosphatase from Trichoderma harzianum (2010), Biotechnol. Lett., 32, 1083-1088.
[Wasaki 2008] Wasaki, J.; Kojima, S.; Maruyama, H.; Haase, S.; Osaki, M.; Kandeler, E. Localization of acid phosphatase activities in the roots of white lupin plants grown under phosphorus-deficient conditions (2008), Soil Sci. Plant Nutr., 54, 95-102.
[Lu 2008] Lu, K.; Chai, Y.R.; Zhang, K.; Wang, R.; Chen, L.; Lei, B.; Lu, J.; Xu, X.F.; Li, J.N. Cloning and characterization of phosphorus starvation inducible Brassica napus PURPLE ACID PHOSPHATASE 12 gene family, and imprinting of a recently evolved MITE-minisatellite twin structure (2008), Theor. Appl. Genet., 117, 963-975.
[Kellner 2011] Kellner, H.; Luis, P.; Portetelle, D.; Vandenbol, M. Screening of a soil metatranscriptomic library by functional complementation of Saccharomyces cerevisiae mutants (2011), Microbiol. Res., 166, 360-368.
[Salinas 2011] Salinas, I.; Maas, E.; Muñoz, P. Characterization of acid phosphatases from marine scuticociliate parasites and their activation by hosts factors (2011), Parasitology, 138, 836-847.
[Tang 2013] Tang, H.; Li, X.; Zu, C.; Zhang, F.; Shen, J. Spatial distribution and expression of intracellular and extracellular acid phosphatases of cluster roots at different developmental stages in white lupin (2013), J. Plant Physiol., 170, 1243-1250.
[Wang 2015] Wang, Q.H.; Jiao, Y.; Du, X.D.; Zhao, X.X.; Huang, R.L.; Deng, Y.W.; Yan, F. Molecular characterization and expression analysis of purple acid phosphatase gene from pearl oyster Pinctada martensii (2015), Genet. Mol. Res., 14, 552-562 .
[Jacewicz 2015] Jacewicz, A.; Shuman, S. Biochemical characterization of Mycobacterium smegmatis RnhC (MSMEG_4305), a bifunctional enzyme composed of autonomous N-terminal type I RNase H and C-terminal acid phosphatase domains (2015), J. Bacteriol., 197, 2489-2498 .
[Souza 2016] Souza, A.A.; Leitao, V.O.; Ramada, M.H.; Mehdad, A.; Georg, R.d.e. .C.; Ulhoa, C.J.; de Freitas, S.M. Trichoderma harzianum produces a new thermally stable acid phosphatase, with potential for biotechnological application (2016), PLoS ONE, 11, e0150455 .